Pathway: L-histidine biosynthesis
Organism: Pyrobaculum neutrophilum (strain DSM 2338 / JCM 9278 / NBRC 100436 / V24Sta) (Thermoproteus neutrophilus)

Class: Amino-acid biosynthesis

Sub-pathway: L-histidine from 5-phospho-alpha-D-ribose 1-diphosphate
Step 1 of 9: ATP phosphoribosyltransferase, gene hisG (Tneu_0151), UniProt B1YAM9, EC 2.4.2.17
  1-(5-phospho-beta-D-ribosyl)-ATP + diphosphate = 5-phospho-alpha-D-ribose 1-diphosphate + ATP [RHEA:18473]
  Cofactors: Mg(2+)
  Regulation: Feedback inhibited by histidine.
  Location: Cytoplasm
  Evidence for the pathway: by sequence model
Step 2 of 9: Phosphoribosyl-ATP pyrophosphatase, gene hisE (Tneu_0152), UniProt B1YAN0, EC 3.6.1.31
  1-(5-phospho-beta-D-ribosyl)-ATP + H2O = 1-(5-phospho-beta-D-ribosyl)-5'-AMP + diphosphate + H(+) [RHEA:22828]
  Location: Cytoplasm
  Evidence for the pathway: by sequence model
